# HEATR6
Organism: Homo sapiens
Identifier: Q6AI08
Protein name: HEAT repeat-containing protein 6

Regulation collected from pathway and interaction resources:
Signalling regulators without a cited paper, each activates HEATR6: RAC1 [KEGG]
FOXP3 (Forkhead box protein P3) regulates transcription of HEATR6 [HTRIdb; PMID 20554955]
Binding partners, no direction known: NR1H3 [KEGG]

Intercellular roles and location: intracellular